Text mining of the figure suggests these Homo sapiens genes: TNF, TLR4, IFNAR2, IFNAR1, TYK2, TLR3, MYD88, TLR9, TLR8, TLR7, IRAK4, IRF9, IRF3, STAT1, CGAS, IRF1, IRF7

Caption: Simplified schematic of type-I IFN induction and major IFNAR signaling pathways. Type-I IFNs are induced by nucleic acid or LPS activation of a variety of PRRs, including cytosolic nucleic acid sensors and TLRs. Activation of PRRs results in nuclear translocation of IRFs, which bind to the promoter region of type-I IFNs. IRF3-mediated IFN expression could be induced by STING (via cGAS), RIG-1, MDA5, TLR3, and TLR4 (through TRIF) while ligand engagement of TLR7/8 and TLR9 activate IRF7 and/or IRF5 via MyD88. Cytokines such as TNF can also induce type-I IFN expression through the TNFR-IRF1 signaling pathway. Secreted type-I IFNs bind autocinely/paracrinely to the IFNAR complex composed of IFNAR1 and IFNAR2, which consequently triggers cross-phosphorylation of TYK2 and JAK1 and activates different STAT homo/heterodimers controlling distinct transcription programs. ISGF3 consists of STAT1, STAT2, and IRF9 and binds to IFN-stimulated response element (ISRE) sequences upstream of ISGs and IRF7, while STAT1 homodimer induces IRF1 and pro-inflammatory gene expression via GASs binding. dsRNA, double-stranded RNA; ssRNA, single-stranded RNA.
Paper: Type-I interferons in atherosclerosis. Hung-Jen Chen, et al. J Exp Med. 2020 Jan 6;217(1):e20190459. PMC7037237, Figure 1
Pathway figure: Simplified schematic of type-I IFN induction and major IFNAR signaling pathways
